WASL (WASP like actin nucleation promoting factor)
Homo sapiens, CollecTRI2

Regulator class: candidate transcription cofactor
Content: signed links from curated resources and from text mining of abstracts (ExTRI2); counts in brackets are statements of an increase or a decrease

Activated targets (10):
- PXN (paxillin): ExTRI2; PMID 28351346
- RASGRF1 (Ras protein specific guanine nucleotide releasing factor 1): ExTRI2; PMID 11584276
- EGFR (epidermal growth factor receptor): ExTRI2; PMID 21610097
- TGFB1 (transforming growth factor beta 1): ExTRI2; PMID 27025963
- MMP2 (matrix metallopeptidase 2): ExTRI2; PMID 28129778
- PTK2 (protein tyrosine kinase 2): ExTRI2; PMID 28351346
- TXNIP (thioredoxin interacting protein): ExTRI2; PMID 35453780
- TP53 (tumor protein p53): ExTRI2; PMID 30894371
- IL10 (interleukin 10): ExTRI2; PMID 35351657
- CD19 (CD19 molecule): ExTRI2; PMID 31974357

Repressed targets (14):
- CCL2 (C-C motif chemokine ligand 2): ExTRI2 (1 up, 1 down); PMID 31751919
- CDC42 (cell division cycle 42): ExTRI2; PMID 12492427
- CDH1 (cadherin 1): ExTRI2; PMID 30087284
- CDKN1A (cyclin dependent kinase inhibitor 1A): ExTRI2; PMID 32434991
- CDKN2A (cyclin dependent kinase inhibitor 2A): ExTRI2; PMID 30894371
- CDKN2B (cyclin dependent kinase inhibitor 2B): ExTRI2; PMID 20016073
- DNMT1 (DNA methyltransferase 1): ExTRI2; PMID 30894371
- FLI1 (Fli-1 proto-oncogene, ETS transcription factor): ExTRI2; PMID 33717090
- GZMB (granzyme B): ExTRI2; PMID 30104240
- HSP90AA1 (heat shock protein 90 alpha family class A member 1): ExTRI2 (0 up, 2 down); PMID 12871950
- IL6 (interleukin 6): ExTRI2 (1 up, 1 down); PMID 31751919
- PTGS2 (prostaglandin-endoperoxide synthase 2): ExTRI2 (1 up, 1 down); PMID 31751919
- SOD2 (superoxide dismutase 2): ExTRI2 (1 up, 1 down); PMID 31751919
- YAP1 (Yes1 associated transcriptional regulator): ExTRI2 (1 up, 1 down); PMID 26986510

Targets with no sign in the literature, given a positive sign by the database's default rules (9):
- ACTR2 (actin related protein 2): ExTRI2; PMID 31940504, 11752435
- ACTR3 (actin related protein 3): ExTRI2; PMID 11752435
- ARPC5 (actin related protein 2/3 complex subunit 5): ExTRI2; PMID 37162507
- CFTR (CF transmembrane conductance regulator): ExTRI2; PMID 17306384
- CTTN (cortactin): ExTRI2; PMID 36396951
- HOXB2 (homeobox B2): ExTRI2; PMID 19477923
- IL23A (interleukin 23 subunit alpha): ExTRI2; PMID 29650963
- RHOA (ras homolog family member A): ExTRI2; PMID 31668663
- SLC2A4 (solute carrier family 2 member 4): ExTRI2; PMID 19509061
